MNXR145213: L-Histidine:tRNA(His) ligase (AMP-forming)

Reaction: L-histidine + ATP + a tRNAHis = diphosphate + AMP + L-Histidyl-tRNA(His)
Not balanced or not checked.
EC numbers: 6.1.1.21 (histidine--tRNA ligase)

The same reaction in each source database:
- ModelSEED rxn06439 (L-Histidine:tRNA(His) ligase (AMP-forming); Histidyl-tRNA synthetase; R03655; histidine--trna ligase; histidyl-tRNA synthetase): ATP + L-Histidine + tRNA(His) = PPi + AMP + H+ + L-Histidyl-tRNA(His)
- ModelSEED rxn30394 (histidyl-tRNA synthetase, mitochondrial; HISTRSm; Histidyl-tRNA synthetase; L-Histidine:tRNA(His) ligase (AMP-forming); histidine--trna ligase; histidyl-tRNA synthetase): ATP + L-Histidine + tRNA(His) = PPi + AMP + H+ + L-Histidyl-tRNA(His)
